Pathway: (S)-allantoin degradation
Organism: Pseudomonas aeruginosa (strain UCBPP-PA14)

Class: Nitrogen metabolism

Member: Ureidoglycolate lyase, gene allA (PA14_44860), UniProt Q02JZ7, EC 4.3.2.3
  (S)-ureidoglycolate = urea + glyoxylate [RHEA:11304]
  Cofactors: Ni(2+)
  Function: Catalyzes the catabolism of the allantoin degradation intermediate (S)-ureidoglycolate, generating urea and glyoxylate. Involved in the utilization of allantoin as nitrogen source.
  Evidence for the pathway: by sequence model

Sub-pathway: (S)-ureidoglycolate from allantoate (aminidohydrolase route)
Step 1 of 1: Probable allantoicase, gene alc (PA14_44850), UniProt Q02JZ8, EC 3.5.3.4
  allantoate + H2O = (S)-ureidoglycolate + urea [RHEA:11016]
  Evidence for the pathway: by sequence model
